Wood-Ljungdahl pathway (reprinted under the terms of the license CC BY-NC-ND 4
Microbial processes in geological carbon sequestration: Mechanisms, methods, and engineering implications. Liangchao Huang, et al. iScience. 2026 Jun 19;29(6). PMC13186083, F18

The Wood-Ljungdahl pathway (reprinted under the terms of the license CC BY-NC-ND 4.0 from Westerholm et al.205)
